EIF4B: innate immunity interactions
Curated in InnateDB. Organism: Homo sapiens.

EIF4B interacts with EIF3B (physical association). coimmunoprecipitation, kidney cell line, PMID 16286006; affinity chromatography technology, PMID 16286006
EIF4B interacts with ELAVL1 (physical association; EIF4B rna). anti bait coimmunoprecipitation, epithelial cell, cervical cancer cell line, PMID 19322201
EIF4B interacts with Stat3 (physical association). pull down, epithelial cell, embryonic kidney cell line, PMID 24013128
YWHAE interacts with EIF4B (physical association). anti tag coimmunoprecipitation, epithelial cell, embryonic kidney cell line, PMID 20462248; affinity chromatography technology, PMID 20462248